Curated chemical-gene interactions, Comparative Toxicogenomics Database
Organism: Canis lupus familiaris

The compound results in increased expression of protein alternative form:
- POMC (PMID 3026683)

Effects on cell and tissue processes:
- the compound results in increased regulation of blood pressure, in Aorta (PMID 3026683)
- [Propranolol co-treated with Prazosin] inhibits the reaction [the compound results in increased regulation of blood pressure], in Aorta (PMID 3026683)
- the compound results in increased vasoconstriction, in Muscle, Skeletal, Blood Vessels (PMID 3026683)
- [Propranolol co-treated with Prazosin] inhibits the reaction [the compound results in increased vasoconstriction], in Muscle, Skeletal, Blood Vessels (PMID 3026683)

Compound: nalmefene (MeSH C038981)
